Ortholog: rod shape-determining protein MreB and related proteins
KEGG ortholog K03569
Symbol: mreB

Functional classification:
  KEGG Orthology (KO) > Brite Hierarchies > Protein families: genetic information processing > Chromosome and associated proteins
  KEGG Orthology (KO) > Brite Hierarchies > Protein families: signaling and cellular processes > Cytoskeleton proteins
  KEGG Orthology (KO) > Brite Hierarchies > Protein families: signaling and cellular processes > Prokaryotic defense system
  Chromosome and associated proteins > Prokaryotic type > Chromosome partitioning proteins > Other chromosome partitioning proteins
  Cytoskeleton proteins > Prokaryotic cytoskeleton proteins > Actin homologs > Actins
  Prokaryotic defense system > Toxin-antitoxin system (TA system) > Type II TA system > Type II TA system related factors

Genes in model organisms:
  Escherichia coli K-12 MG1655: mreB
  Bacillus subtilis subsp. subtilis 168: mreBH, mreB, mbl
  Pseudomonas aeruginosa PAO1: mreB

Cross-references:
  COG: COG1077
  TC: 1.A.33.1 9.B.157.1

References:
  Wachi M et al. New mre genes mreC and mreD, responsible for formation of the rod shape of Escherichia coli cells. J Bacteriol 171:6511-6 (1989) PMID:2687239
